VAV3: pathway-derived functional interactions
Reactome functional interaction network. Organism: Homo sapiens.

VAV3 acts on [activation, catalysis] CDC42, RHOA.
VAV3 acts on [catalysis] RHOB, RHOC.
VAV3 acts on and is acted on by [catalysis, same complex, shared input] BTK, GRAP2, GRB2, ITK, LAT, LCP2, PLCG1, PLCG2, SHC1, SOS1, TEC.
VAV3 acts on and is acted on by [catalysis, same reaction, shared input] VAV1, VAV2.
VAV3 is acted on by [activation, catalysis, same complex, shared input] SYK.
VAV3 is acted on by [activation] BCAR1, CBL, CSF1R, ITGAV, ITGB3.
VAV3 is acted on by [catalysis, same complex, shared input] CD247, CD3G, FCGR1A, FCGR2A, FCGR3A, FYN, IGHG1, IGHG2, IGHG3, IGHG4, IGHV, IGHV1-2, IGHV1-46, IGHV1-69, IGHV2-5, IGHV2-70, IGHV3-11, IGHV3-13, IGHV3-23, IGHV3-30, IGHV3-33, IGHV3-48, IGHV3-53, IGHV3-7, IGHV3-9, IGHV4-34, IGHV4-39, IGHV4-59, IGHV7-81, IGKC, IGKV1-12, IGKV1-16, IGKV1-17, IGKV1-33, IGKV1-39, IGKV1-5, IGKV1D-12, IGKV1D-16, IGKV2-29, IGKV2-30, IGKV2D-28, IGKV2D-30, IGKV2D-40, IGKV3-11, IGKV3-15, IGKV3-20, IGKV3D-20, IGKV4-1, IGKV5-2, IGLC1, IGLC2, IGLC3, IGLC6, IGLC7, IGLV, IGLV1-40, IGLV1-44, IGLV1-47, IGLV1-51, IGLV2-11, IGLV2-14, IGLV2-23, IGLV2-8, IGLV3-1, IGLV3-19, IGLV3-21, IGLV3-25, IGLV3-27, IGLV6-57, IGLV7-43, LYN, PAK1, PAK2, PAK3, SRC, V1-11, V1-13, V1-16, V1-20, V1-3, V1-5, V1-7, V1-9, V2-11, V2-15, V2-17, V2-19, V2-8, V3-2, V3-3, V3-4, V4-1, V4-2, V4-6, V5-1, V5-4, V5-6.
VAV3 is acted on by [catalysis] B2M, HLA-E, IGHE, KDR, KLRC2, KLRD1, KLRK1, LCK, PTK2, SHB, TREM2, TYROBP, VEGFA.
VAV3 is functionally linked, without direction, to [activation, catalysis, inhibition, same complex, shared input] RAC1.
VAV3 is functionally linked, without direction, to [activation, catalysis, inhibition] RAC2, RHOG.
VAV3 is functionally linked, without direction, to [same complex, shared input] BLNK, EFNA1, EPHA2, EPHA4, NCK1, NCK2, YES1.
VAV3 is functionally linked, without direction, to [same reaction] AR.